A mathematical model

Component intracellular_ion_concentrations
  mtime = (time - 167 * floor(time / 167)) / 1
  Ca = {0.207 + (-0.002) * (mtime - 0) if mtime <= 5; 0.199 + (-0.002) * (mtime - 5) if mtime <= 10; 0.19 + 0.005 * (mtime - 10) if mtime <= 15; 0.214 + 0.002 * (mtime - 15) if mtime <= 20; 0.222 + 0.016 * (mtime - 20) if mtime <= 25; 0.3 + 0.015 * (mtime - 25) if mtime <= 30; 0.375 + 0.008 * (mtime - 30) if mtime <= 35; 0.413 + 0.001 * (mtime - 35) if mtime <= 40; 0.417 + 0.003 * (mtime - 40) if mtime <= 45; 0.433 + 0.003 * (mtime - 45) if mtime <= 50; 0.449 + (-0.001) * (mtime - 50) if mtime <= 55; 0.446 + (-0.009) * (mtime - 55) if mtime <= 60; 0.401 + 0.003 * (mtime - 60) if mtime <= 65; 0.418 + (-0.008) * (mtime - 65) if mtime <= 70; 0.38 + 0.001 * (mtime - 70) if mtime <= 75; 0.387 + (-0) * (mtime - 75) if mtime <= 80; 0.385 + (-0.003) * (mtime - 80) if mtime <= 85; 0.372 + (-0.003) * (mtime - 85) if mtime <= 90; 0.355 + (-0.002) * (mtime - 90) if mtime <= 95; 0.343 + (-0) * (mtime - 95) if mtime <= 100; 0.342 + (-0.004) * (mtime - 100) if mtime <= 105; 0.321 + (-0.001) * (mtime - 105) if mtime <= 110; 0.314 + (-0.002) * (mtime - 110) if mtime <= 115; 0.302 + (-0.002) * (mtime - 115) if mtime <= 120; 0.291 + (-0.004) * (mtime - 120) if mtime <= 125; 0.271 + (-0.003) * (mtime - 125) if mtime <= 130; 0.256 + 0.002 * (mtime - 130) if mtime <= 135; 0.267 + (-0.004) * (mtime - 135) if mtime <= 140; 0.245 + 0.001 * (mtime - 140) if mtime <= 145; 0.249 + (-0.002) * (mtime - 145) if mtime <= 150; 0.241 + (-0.001) * (mtime - 150) if mtime <= 155; 0.234 + (-0.005) * (mtime - 155) if mtime <= 160; otherwise 0.207}
  Ca_beta = {0.16 + 0.011 * (mtime - 0) if mtime <= 5; 0.216 + 0.016 * (mtime - 5) if mtime <= 10; 0.296 + 0.02 * (mtime - 10) if mtime <= 15; 0.397 + 0.016 * (mtime - 15) if mtime <= 20; 0.477 + 0.033 * (mtime - 20) if mtime <= 25; 0.64 + 0.006 * (mtime - 25) if mtime <= 30; 0.671 + 0.022 * (mtime - 30) if mtime <= 35; 0.782 + 0.004 * (mtime - 35) if mtime <= 40; 0.803 + 0.004 * (mtime - 40) if mtime <= 45; 0.825 + 0.014 * (mtime - 45) if mtime <= 50; 0.893 + (-0.017) * (mtime - 50) if mtime <= 55; 0.81 + 0.013 * (mtime - 55) if mtime <= 60; 0.877 + (-0.006) * (mtime - 60) if mtime <= 65; 0.849 + 0 * (mtime - 65) if mtime <= 70; 0.851 + (-0.014) * (mtime - 70) if mtime <= 75; 0.783 + 0.008 * (mtime - 75) if mtime <= 80; 0.821 + (-0.012) * (mtime - 80) if mtime <= 85; 0.763 + (-0.009) * (mtime - 85) if mtime <= 90; 0.718 + (-0.004) * (mtime - 90) if mtime <= 95; 0.696 + (-0.016) * (mtime - 95) if mtime <= 100; 0.618 + (-0.008) * (mtime - 100) if mtime <= 105; 0.579 + (-0.011) * (mtime - 105) if mtime <= 110; 0.522 + (-0.012) * (mtime - 110) if mtime <= 115; 0.463 + (-0.005) * (mtime - 115) if mtime <= 120; 0.44 + (-0.014) * (mtime - 120) if mtime <= 125; 0.37 + (-0.006) * (mtime - 125) if mtime <= 130; 0.34 + (-0.01) * (mtime - 130) if mtime <= 135; 0.292 + (-0.015) * (mtime - 135) if mtime <= 140; 0.218 + (-0.001) * (mtime - 140) if mtime <= 145; 0.212 + (-0.007) * (mtime - 145) if mtime <= 150; 0.179 + (-0.003) * (mtime - 150) if mtime <= 155; 0.163 + (-0.003) * (mtime - 155) if mtime <= 160; 0.149 + 0.002 * (mtime - 160) if mtime <= 165; otherwise 0.16}
Component crossbridges
  values: xb = 0.00046, k_xb = 0.02 per ms, nperm = 5, perm50 = 0.35
  permtot = sqrt((TRPN / perm50)^nperm)
  d(xb)/dtime = k_xb * (permtot * (1 - xb) - 1 / permtot * xb)
Component troponin
  values: TRPN = 0.0752, Ca_50ref = 1.1 uM, beta_1 = -1.5, k_off = 0.1 per ms, n_TRPN = 2
  Ca_i = Ca_beta
  Ca_50 = Ca_50ref * (1 + beta_1 * (lambda_m - 1))
  d(TRPN)/dtime = k_off * ((Ca_i / Ca_50)^n_TRPN * (1 - TRPN) - TRPN)
Component Myofilaments
  lambda = 1
  dlambdadt = 0
Component filament_overlap
  values: beta_0 = 1.65
  lambda_m = {1.2 if lambda > 1.2; otherwise lambda}
  lambda_s = {0.87 if lambda_m < 0.87; otherwise lambda_m}
  overlap = 1 + beta_0 * (lambda_m + lambda_s - 1.87)
Component isometric_tension
  values: T_refbasal = 120 kPa, T_refapex = 30 kPa, beta_z = 0.5
  T_ref = T_refapex + (T_refbasal - T_refapex) * beta_z
  T_0 = T_ref * xb * overlap
Component dynamic_stiffness
  values: a = 0.35, Q_1 = 0, Q_2 = 0, A_1 = -29, A_2 = 116, alpha_1 = 0.1 per ms, alpha_2 = 0.5 per ms
  Q = Q_1 + Q_2
  Tension = {T_0 * (a * Q + 1) / (1 - Q) if Q < 0; otherwise T_0 * (1 + (a + 2) * Q) / (1 + Q)}
  d(Q_1)/dtime = A_1 * dlambdadt - alpha_1 * Q_1
  d(Q_2)/dtime = A_2 * dlambdadt - alpha_2 * Q_2

This is land_2012 (CellML model).

Publication: PMID 22615436